Reaction: Na(+) [side 1] + chloride [side 1] + L-methionine [side 1] = Na(+) [side 2] + chloride [side 2] + L-methionine [side 2]
Mass and charge balanced. Transport between compartments.
Compounds:
- Na(+) (MNXM27; chebi:29101), Na, charge 1, SMILES [Na+]
- chloride (MNXM735978; chebi:17996), Cl, charge -1, SMILES [Cl-]
- L-methionine (MNXM738804; chebi:57844), C5H11NO2S, charge 0, SMILES CSCC[C@H]([NH3+])C(=O)[O-]

The same reaction in each source database:
- BiGG: Chloride [cytosol] + L-Methionine [cytosol] + Sodium [cytosol] = Chloride [extracellular] + L-Methionine [extracellular] + Sodium [extracellular]
- VMH: Sodium [extracellular] + Chloride [extracellular] + L-methionine [extracellular] => Sodium [cytosol] + L-methionine [cytosol] + Chloride [cytosol]

Names: Methionine Transport by B0At3

Source identifiers: BiGG METB0AT3tc, VMH METB0AT3tc
MetaNetX MNXR159589
